Possible Homo sapiens genes, matched automatically to the figure's text: CDH1, CAT, CTNNB1, RHO, LATS1, LATS2, BOC
Possible Mus musculus genes, matched automatically to the figure's text: Cdh1, Cat, Ctnnb1, Rho, Lats1, Lats2, Boc

Caption: Schematic representation of the principal biochemical pathways that mediate mechanotransduction: (a) β-Catenin at the membrane level binds E-Cadherin and contributes to cellular adhesion; (b) Activation of the Wnt/ β-Catenin pathway: Wnt ligands and mechanical stimuli mediated by integrins inhibit the β-Catenin destruction complex and induce β-Catenin translocation to the nucleus where its leads to transcription of target genes involved in diverse cellular functions; (c) Activation of YAP/TAZ nuclear translocation and transcriptional co-activator function is induced by ECM mechanical properties and external mechanical stimuli, which are sensed by the cell through the integrins and GPCRs signaling routes; with the mediation of the RHO GTPase pathway, F-Actin formation and contractility through Myosin II induce YAP/TAZ nuclear translocation and inactivation of the Hippo kinase core, allowing transcription of target genes; (d) Mechanical stimuli such as cellular detachment, soft ECM, together with excessive formation of adherens junction due to cell crowding and inhibition of FAK or F-Actin formation, cause YAP/TAZ inhibition due to phosphorylation of the core Hippo kinases and of YAP/TAZ, leading to their cytoplasmatic degradation. Red arrow down ↓ indicates downregulation. DSH, Dishevelled; FAK, Focal Adhesion Kinase; LATS1/2, large tumor suppressor kinase 1 and 2; LRP5, LDL Receptor Related Protein; MOB, MOB kinase activator 1; MST1, Ste20-like kinase 1; RHO, Ras homologous; SAV1, Salvador homolog 1; TAZ, transcriptional co-activator with PDZ-binding motif; WNT, Wingless/Integrated; YAP, Yes-associated protein 1.
Paper: Biochemical Pathways of Cellular Mechanosensing/Mechanotransduction and Their Role in Neurodegenerative Diseases Pathogenesis. Ilaria Tortorella, et al. Cells. 2022 Oct;11(19):3093. PMC9563116, F2
Pathway figure: Biochemical Pathways of Cellular Mechanosensing/Mechanotransduction and Their Role in Neurodegenerative Diseases Pathogenesis
